MNXR205361: reaction in the MetaNetX namespace

Reaction: (8Z,11Z)-eicosadienoyl-CoA (MNXM1371775) + H(+) (MNXM1) + O2 (MNXM735438) + NADPH (MNXM738702) = (5Z,8Z,11Z)-eicosatrienoyl-CoA (MNXM1371778) + NADP(+) (MNXM5) + 2 H2O (WATER)
Mass and charge balanced.
Compounds:
- (8Z,11Z)-eicosadienoyl-CoA (MNXM1371775; chebi:78670), C41H66N7O17P3S, charge -4, SMILES CCCCCCCC/C=C\C/C=C\CCCCCCC(=O)SCCNC(=O)CCNC(=O)[C@H](O)C(C)(C)COP(=O)([O-])OP(=O)([O-])OC[C@H]1O[C@@H](N2C=NC3=C2N=CN=C3N)[C@H](O)[C@@H]1OP(=O)([O-])[O-]
- H(+) (MNXM1; mnx:PROTON), H, charge 1, SMILES [H+]
- O2 (MNXM735438; chebi:15379), O2, charge 0, SMILES O=O
- NADPH (MNXM738702; chebi:57783), C21H26N7O17P3, charge -4, SMILES NC(=O)C1=CN([C@@H]2O[C@H](COP(=O)([O-])OP(=O)([O-])OC[C@H]3O[C@@H](N4C=NC5=C4N=CN=C5N)[C@H](OP(=O)([O-])[O-])[C@@H]3O)[C@@H](O)[C@H]2O)C=CC1
- (5Z,8Z,11Z)-eicosatrienoyl-CoA (MNXM1371778; chebi:234423), C41H64N7O17P3S, charge -4, SMILES CCCCCCCC/C=C\C/C=C\C/C=C\CCCC(=O)SCCNC(=O)CCNC(=O)[C@H](O)C(C)(C)COP(=O)([O-])OP(=O)([O-])OC[C@H]1O[C@@H](N2C=NC3=C2N=CN=C3N)[C@H](O)[C@@H]1OP(=O)([O-])[O-]
- NADP(+) (MNXM5; chebi:58349), C21H25N7O17P3, charge -3, SMILES NC(=O)C1=CC=C[N+]([C@@H]2O[C@H](COP(=O)([O-])OP(=O)([O-])OC[C@H]3O[C@@H](N4C=NC5=C4N=CN=C5N)[C@H](OP(=O)([O-])[O-])[C@@H]3O)[C@@H](O)[C@H]2O)=C1
- H2O (WATER; mnx:WATER), H2O, charge 0, SMILES [H]O[H]

The same reaction in each source database:
- VMH HMR_2365: O2 + h + Nicotinamide adenine dinucleotide phosphate - reduced + 8Z,11Z-Eicosadienoyl Coenzyme A => 2 Water + Nicotinamide adenine dinucleotide phosphate + 5Z,8Z,11Z-Eicosatrienoyl Coenzyme A
